Elavl2 (MGI:MGI:1100887)
GO-CAM causal activity model. Organism: Mus musculus.

Annotated activities:
- Elavl2 acts causally upstream of or within cellular response to leukemia inhibitory factor [PMID 20439489]